Left side:
- germacra-1(10),4,11(13)-trien-12-oate: CHEBI:61301; formula C15H21O2, charge -1; SMILES C=C(C(=O)[O-])[C@H]1C/C=C(\C)CC/C=C(\C)CC1
- reduced [NADPH--hemoprotein reductase]: GENERIC:11964; reactive part FMNH2 (CHEBI:57618)
- O2 [dioxygen]: CHEBI:15379; formula O2, charge 0; SMILES O=O
Right side:
- 6alpha-hydroxygermacra-1(10),4,11(13)-trien-12-oate [6α-hydroxygermacra-1(10),4,11(13)-trien-12-oate]: CHEBI:141318; formula C15H21O3, charge -1; SMILES C=C(C(=O)[O-])[C@@H]1CC/C(C)=C/CC/C(C)=C/[C@H]1O
- oxidized [NADPH--hemoprotein reductase]: GENERIC:11965; reactive part FMN (CHEBI:58210)
- H2O [water]: CHEBI:15377; formula H2O, charge 0; SMILES O
- H(+) [hydron]: CHEBI:15378; formula H, charge 1; SMILES [H+]
Reaction SMILES (left to right): C=C(C(=O)[O-])[C@H]1C/C=C(\C)CC/C=C(\C)CC1.CC1=C(C)C=C2C(=C1)NC1=C(NC(=O)NC1=O)N2C[C@H](O)[C@H](O)[C@H](O)COP(=O)([O-])[O-].O=O>>C=C(C(=O)[O-])[C@@H]1CC/C(C)=C/CC/C(C)=C/[C@H]1O.CC1=C(C)C=C2C(=C1)/N=C1/C(=O)[N-]C(=O)N=C1N2C[C@H](O)[C@H](O)[C@H](O)COP(=O)([O-])[O-].[H]O[H].[H+]
Status: approved, chemically balanced.

Literature: PMID:12011356, PMID:21858047, PMID:21515683

These participants make up RHEA:56988: germacra-1(10),4,11(13)-trien-12-oate + reduced [NADPH--hemoprotein reductase] + O2 = 6alpha-hydroxygermacra-1(10),4,11(13)-trien-12-oate + oxidized [NADPH--hemoprotein reductase] + H2O + H(+)
Cross-references: MetaCyc RXN-15458; KEGG R12131
Comment: RHEA:56988 part of RHEA:28230
